EC 2.6.1.88: methionine transaminase

Reaction catalysed:
- a 2-oxocarboxylate + L-methionine = 4-methylsulfanyl-2-oxobutanoate + an L-alpha-amino acid
Other names: methionine-oxo-acid transaminase
Comments:
- The enzyme is most active with L-methionine.
- It participates in the L-methionine salvage pathway from S-methyl-5'-thioadenosine, a by-product of polyamine biosynthesis.
- The enzyme from the bacterium Klebsiella pneumoniae can use several different amino acids as amino donor, with aromatic amino acids being the most effective.
- The enzyme from the plant Arabidopsis thaliana is also a part of the chain elongation pathway in the biosynthesis of methionine-derived glucosinolates.
Class: Transferases (EC 2.-.-.-) > Transferring nitrogenous groups (EC 2.6.-.-) > Transaminases (EC 2.6.1.-)
Rhea reactions: a 2-oxocarboxylate + L-methionine = 4-methylsulfanyl-2-oxobutanoate + an L-alpha-amino acid (RHEA:31763)
Cofactors recorded on its proteins: pyridoxal 5'-phosphate (4)
Pathways recorded on its proteins:
- Amino-acid biosynthesis; L-isoleucine biosynthesis; L-isoleucine from 2-oxobutanoate (1)
- Amino-acid biosynthesis; L-leucine biosynthesis; L-leucine from 3-methyl-2-oxobutanoate (1)
- Amino-acid biosynthesis; L-valine biosynthesis; L-valine from pyruvate (1)

Swiss-Prot proteins (4 in 2 organisms):
- Arabidopsis thaliana (Mouse-ear cress): BCAT3 (Q9M401), BCAT4 (Q9LE06), ISS1 (Q9C969)
- Escherichia coli (strain K12): ybdL (P77806)
